argatroban
organism not stated, Comparative Toxicogenomics Database, MeSH C031942

Argatroban results in decreased activity of protein:
- F2 (PMID 16305522)
